Gentamicins
organism not stated, Comparative Toxicogenomics Database, MeSH D005839

Interactions in context:
- Gentamicins inhibits the reaction [PTH protein results in increased activity of CKB protein] (PMID 2822142)
- Gentamicins binds to and results in decreased activity of TRPA1 protein (PMID 19845671)

Effects on cell and tissue processes:
- Gentamicins results in increased apoptotic process (PMID 20829429)
- KLK1 inhibits the reaction [Gentamicins results in increased apoptotic process], in Kidney Tubules, Proximal (PMID 18227104)
- KNG1 inhibits the reaction [Gentamicins results in increased apoptotic process], in Kidney Tubules, Proximal (PMID 18227104)
- Gentamicins results in increased calcium-mediated signaling (PMID 20829429)
- Gentamicins results in increased cellular response to unfolded protein (PMID 20829429)
- Gentamicins inhibits the reaction [PTH protein results in increased DNA biosynthetic process], in Bone and Bones, Cells, Cultured (PMID 2822142)
- Gentamicins affects membrane lipid catabolic process, in Kidney (PMID 9727317)
- Gentamicins results in increased response to oxidative stress (PMID 20829429)
